L-serine degradation
GO-CAM causal activity model. Organism: Saccharomyces cerevisiae S288C.

Activities:
1. L-serine ammonia-lyase activity, enabled by CHA1 [GO_REF:0000123, PMID 7042346]
   L-serine zwitterion => water + 2-ammonioprop-2-enoate [GO_REF:0000123]
   occurs in: cytosol [GO_REF:0000123]
   part of: L-serine catabolic process [GO_REF:0000123]

2. 
   2-ammonioprop-2-enoate => 2-iminopropanoate [GO_REF:0000123]
   occurs in: cytosol [GO_REF:0000123]
   part of: L-serine catabolic process [GO_REF:0000123]

3. 2-iminobutanoate/2-iminopropanoate deaminase activity
   water + 2-iminopropanoate => pyruvate + ammonium [GO_REF:0000123]
   occurs in: cytosol [GO_REF:0000123]
   part of: L-serine catabolic process [GO_REF:0000123]

Gene products: CHA1